Ortholog: Down syndrome cell adhesion molecule-like protein 1
KEGG ortholog K06768
Symbol: DSCAML1

Functional classification:
- KEGG Orthology (KO) > Brite Hierarchies > Protein families: signaling and cellular processes > Cell adhesion molecules
- Cell adhesion molecules > Immunoglobulin superfamily > Other

Genes in model organisms:
- Homo sapiens (human): DSCAML1
- Mus musculus (house mouse): Dscaml1
- Rattus norvegicus (rat): Dscaml1
- Danio rerio (zebrafish): dscaml1

References:
- Agarwala KL et al. Cloning and functional characterization of DSCAML1, a novel DSCAM-like cell adhesion molecule that mediates homophilic intercellular adhesion. Biochem Biophys Res Commun 285:760-72 (2001) doi:10.1006/bbrc.2001.5214
